EC 2.3.1.294: meromycolic acid 3-oxoacyl-(acyl carrier protein) synthase II

Reaction catalysed:
- an ultra-long-chain di-unsaturated fatty acyl-[ACP] + malonyl-[ACP] + H(+) = a 3-oxo-ultra-long-chain di-unsaturated fatty acyl-[ACP] + holo-[ACP] + CO2
Other names: beta-ketoacyl-acyl carrier protein synthase KasB
Comments:
- The enzyme is part of the fatty acid synthase (FAS) II system of mycobacteria, which extends modified products of the FAS I system, eventually forming meromycolic acids that are incorporated into mycolic acids.
- Meromycolic acids consist of a long chain, typically 50-60 carbons, which is functionalized by different groups.Two 3-oxoacyl-(acyl carrier protein) synthases function within the FAS II system, encoded by the kasA and kasB genes.
- The two enzymes share some sequence identity but function independently on separate sets of substrates.
- KasB differs from KasA (EC 2.3.1.293), by preferring longer substrates (closer to the upper limit), which also contain two double bonds.
Class: Transferases (EC 2.-.-.-) > Acyltransferases (EC 2.3.-.-) > Transferring groups other than amino-acyl groups (EC 2.3.1.-)
Rhea reactions: an ultra-long-chain di-unsaturated fatty acyl-[ACP] + malonyl-[ACP] + H(+) = a 3-oxo-ultra-long-chain di-unsaturated fatty acyl-[ACP] + holo-[ACP] + CO2 (RHEA:65308)
Pathways recorded on its proteins:
- Lipid metabolism; mycolic acid biosynthesis (4)

Swiss-Prot proteins (4 in 4 organisms):
- Mycobacterium bovis (strain ATCC BAA-935 / AF2122/97): kasB (P63457)
- Mycobacterium leprae (strain TN): kasB (O69473)
- Mycobacterium tuberculosis (strain ATCC 25618 / H37Rv): kasB (P9WQD7)
- Mycobacterium tuberculosis (strain CDC 1551 / Oshkosh): kasB (P9WQD6)
